Subunit: LY86
Organism: Homo sapiens

Complexes listed under this subunit:
1. LY86 x2, CD180 x2 [PDB; PDB:3b2d]